MNXR101851: Beta-N-acetylhexosaminidase A, lysosomal

Reaction: N-acetyl-D-galactosamine (MNXM1105933) + sulfate (MNXM58) + Chondroitin sulfate C (GalNAc6S-GlcA), degradation product 2 (MNXM8403) = Chondroitin sulfate C (GalNAc6S-GlcA), free chain (MNXM8405) + 2 H2O (WATER)
Not balanced or not checked.

The same reaction in each source database:
- BiGG NACHEXA3ly (Beta-N-acetylhexosaminidase A, lysosomal): N-Acetyl-D-galactosamine + Chondroitin sulfate C (GalNAc6S-GlcA), degradation product 2 + H+ + Sulfate = Chondroitin sulfate C (GalNAc6S-GlcA), free chain + 2 H2O H2O
